RANP6 (Homo sapiens): relations recorded in Comparative Toxicogenomics Database

RANP6 is affected by N-methyl-4-phenylpyridinium [PMID 24810058]; chloropicrin [PMID 26352163, 28476498].